MNXR147271: 2-acylglycerol acylhydrolase

Reaction: 2-Glyceride + H2O = Carboxylic acid + glycerol
Not balanced or not checked.
Compounds:
- 2-Glyceride (MNXM734333; seedM:cpd01431), C4H7O4*, charge 0, SMILES [*]C(=O)OC(CO)CO
- H2O (WATER; mnx:WATER), H2O, charge 0, SMILES [H]O[H]
- Carboxylic acid (MNXM739620; seedM:cpd00049), CHO2*, charge 0, SMILES [*]C(=O)O[H]
- glycerol (MNXM89612; chebi:17754), C3H8O3, charge 0, SMILES OCC(O)CO
EC numbers: 3.1.1.23 (acylglycerol lipase)

The same reaction in each source database:
- ModelSEED rxn00984 (2-acylglycerol acylhydrolase; Glycerol-ester acylhydrolase; R01352): H2O + 2-Glyceride = Carboxylic acid + H+ + Glycerol
